Organism: Salmonella paratyphi A (strain ATCC 9150 / SARB42)

Sub-pathway: spermidine from putrescine
Step 1 of 1: Polyamine aminopropyltransferase, gene speE (SPA0169), UniProt Q5PDA0, EC 2.5.1.16
  S-adenosyl 3-(methylsulfanyl)propylamine + putrescine = S-methyl-5'-thioadenosine + spermidine + H(+) [RHEA:12721]
  Location: Cytoplasm
  Function: Catalyzes the irreversible transfer of a propylamine group from the amino donor S-adenosylmethioninamine (decarboxy-AdoMet) to putrescine (1,4-diaminobutane) to yield spermidine.
  Evidence for the pathway: by sequence model

Pathway: spermidine biosynthesis (amine and polyamine biosynthesis) in Salmonella paratyphi A (strain ATCC 9150 / SARB42).
